Adenylosuccinate synthetase isozyme 2 (gene ADSS, UniProt A7MBG0, BMDBP00525)

Organism: Bos taurus
Type: enzyme
EC: 6.3.4.4
General function: Nucleotide transport and metabolism
Specific function: Plays an important role in the de novo pathway and in the salvage pathway of purine nucleotide biosynthesis. Catalyzes the first committed step in the biosynthesis of AMP from IMP (By similarity).

Reactions
Guanosine triphosphate + Inosinic acid + L-Aspartic acid <=> Guanosine diphosphate + Hydrogen phosphate + Adenylsuccinic acid

Associated metabolites
L-Aspartic acid; Adenylsuccinic acid; Magnesium

Pathways
AMP biosynthesis via de novo pathway; AMP from IMP: step 1/2; Purine Metabolism (SMP0087239)